MNXR135599: reaction in the MetaNetX namespace

Reaction: Thermocryptoxanthin-13 (MNXM1367300) = beta-cryptoxanthin (MNXM729605)
Not balanced or not checked.

The same reaction in each source database:
- ModelSEED rxn07417: beta-Cryptoxanthin = Thermocryptoxanthin-13
